PEX6 (Homo sapiens): relations recorded in Comparative Toxicogenomics Database
Pathway Commons computed the links between genes from records about chemicals. Many just mean that two genes share a chemical or a treatment in the cited papers.

PEX6 is affected by CGP 52608 [PMID 28238834]; aristolochic acid A [PMID 33212167]; benzo[a]pyrene [PMID 21632981, 27901495]; bisphenol A [PMID 32981897]; cyclosporin A [PMID 25562108]; lead(0) [PMID 28903495]; nickel atom [PMID 25583101]; quercetin [PMID 21632981]; temozolomide [PMID 31758290]; thimerosal [PMID 27188386]; valproic acid [PMID 25979313].
PEX6 is in a complex with RORA.